Benzoate degradation (SABIO-RK pathway)
Class: Xenobiotics Biodegradation and Metabolism

1. NAD+ + 1,6-Dihydroxy-cis-2,4-cyclohexadiene-1-carboxylic acid <-> NADH + H+ + CO2 + Catechol
2. Acetyl-CoA + Succinyl-CoA <-> Coenzyme A + 3-Oxoadipyl-CoA
   3-oxoadipyl-CoA thiolase (EC 2.3.1.174): Pseudomonas sp. pcaF (Q8VPF1)
3. Succinyl-CoA + 3-Oxoadipate <-> Succinate + 3-Oxoadipyl-CoA
   3-oxoadipate CoA-transferase (EC 2.8.3.6): Pseudomonas sp. catJ (Q8VPF2), catI (Q8VPF3)
4. O2 + 4-Methoxybenzoate + Reduced acceptor <-> H2O + Formaldehyde + 4-Hydroxybenzoate + Acceptor
5. ATP + Coenzyme A + Benzoate <-> Diphosphate + AMP + Benzoyl-CoA
   benzoate---CoA ligase (EC 6.2.1.25): Rhodopseudomonas palustris hbaA (Q53005)
   butyrate---CoA ligase (EC 6.2.1.2): Homo sapiens ACSM2B (Q68CK6)
   4-chlorobenzoate---CoA ligase (EC 6.2.1.33): Pseudomonas sp.
   cofactors: Mg2+
6. H+ + NADPH + O2 + Benzoate <-> H2O + NADP+ + 4-Hydroxybenzoate
   benzoate 4-monooxygenase (EC 1.14.14.92): Aspergillus niger bphA (A2QTW5)
7. Benzoate <-> 3-Hydroxybenzoate
8. NADH + H+ + O2 + Benzoate <-> NAD+ + CO2 + Catechol
9. alpha-Oxo-benzeneacetic acid <-> CO2 + Benzaldehyde
   benzoylformate decarboxylase (EC 4.1.1.7): Pseudomonas putida mdlC (P20906)
   indolepyruvate decarboxylase (EC 4.1.1.74): Enterobacter cloacae ipdC (P23234)
   pyruvate decarboxylase (EC 4.1.1.1): Zymomonas mobilis pdc (P06672)
   inhibitors (-): (R)-Mandelate; (S)-Mandelate; 2-Carboxybenzaldehyde; Phenoxyacetate; Phenylacetic acid; Phthalate; Phthalimide; trans-Cinnamate
10. 3-Carboxy-2,5-dihydro-5-oxofuran-2-acetate <-> 3-Carboxy-cis,cis-muconate
11. 2,5-Dihydro-5-oxofuran-2-acetate <-> cis,cis-Muconate
   muconate cycloisomerase (EC 5.5.1.1): Acinetobacter calcoaceticus; Pseudomonas putida; Pseudomonas reinekei BVK86_00530 (Q4KPK2)
12. 2,5-Dihydro-5-oxofuran-2-acetate <-> 2-Oxo-2,3-dihydrofuran-5-acetate
13. 2-Hydroxy-2-hydropyrone-4,6-dicarboxylate <-> 4-Carboxy-2-hydroxymuconate semialdehyde
14. NADP+ + 2-Hydroxy-2-hydropyrone-4,6-dicarboxylate <-> H+ + NADPH + 2-Pyrone-4,6-dicarboxylate
15. NAD+ + 2-Hydroxy-2-hydropyrone-4,6-dicarboxylate <-> NADH + H+ + 2-Pyrone-4,6-dicarboxylate
16. NAD+ + H2O + Vanillate <-> NADH + H+ + O2 + 4-Hydroxy-3-methoxy-benzaldehyde
17. NADH + H+ + O2 + Vanillate <-> NAD+ + H2O + Formaldehyde + 3,4-Dihydroxybenzoate
18. NADP+ + HCl + 4-Chlorobenzoyl-CoA <-> H+ + NADPH + 2,4-Dichlorobenzoyl-CoA
19. ATP + Coenzyme A + Cyclohexane-1-carboxylate <-> Diphosphate + AMP + Cyclohexane-1-carboxyl-CoA
20. NADH + H+ + O2 + Anthranilate <-> NAD+ + CO2 + NH3 + Catechol
21. H+ + NADPH + O2 + Anthranilate <-> NADP+ + NH3 + 2,3-Dihydroxybenzoate
22. H+ + NADPH + O2 + Anthranilate <-> NADP+ + CO2 + NH3 + Catechol
23. NADH + H+ + O2 + Terephthalate <-> NAD+ + (3S,4R)-3,4-Dihydroxycyclohexa-1,5-diene-1,4-dicarboxylate
24. 4-Nitrobenzoylformate <-> CO2 + p-Nitrobenzaldehyde
   indolepyruvate decarboxylase (EC 4.1.1.74): Enterobacter cloacae ipdC (P23234)
25. NADH + H+ + O2 + Toluene-4-sulfonate <-> NAD+ + H2O + 4-Sulfobenzyl alcohol
26. ATP + Coenzyme A + 4-Chlorobenzoate <-> Diphosphate + AMP + 4-Chlorobenzoyl-CoA
   4-chlorobenzoate---CoA ligase (EC 6.2.1.33): Pseudomonas sp. A5JTM6
   activators (+): Mg2+
27. 4-Hydroxy-4-methyl-2-oxoglutarate <-> H2O + 4-Carboxy-2-oxo-4-pentanoate
28. 4-Hydroxy-4-methyl-2-oxoglutarate <-> 2 Pyruvate
   4-hydroxy-4-methyl-2-oxoglutarate aldolase (EC 4.1.3.17): Pseudomonas putida Pput_1361 (A5W059)
   inhibitors (-): Oxalate
   cofactors: Mg2+; Mn2+
29. 4-Bromobenzoylformate <-> CO2 + 4-Bromobenzaldehyde
   indolepyruvate decarboxylase (EC 4.1.1.74): Enterobacter cloacae ipdC (P23234)
30. 2 H+ + O2 + 4-Aminobenzenesulfonate <-> NH3 + 4-Sulfocatechol
31. 4-Aminobenzoate + 4-Aminobenzenesulfonate <-> 4 H+ + 4-Carboxy-4'-sulfoazobenzene
32. 4-Carboxy-4-hydroxy-2-oxoadipate <-> H2O + (E)-4-Oxobut-1-ene-1,2,4-tricarboxylate
33. 4-Carboxy-4-hydroxy-2-oxoadipate <-> Pyruvate + Oxaloacetate
   4-hydroxy-4-methyl-2-oxoglutarate aldolase (EC 4.1.3.17): Pseudomonas putida Pput_1361 (A5W059)
   cofactors: Mg2+; Mn2+
34. 4-Carboxy-4-hydroxy-2-oxoadipate <-> H2O + 4-Carboxy-2-oxo-3-hexenedioate
35. 4-Carboxy-4-hydroxy-2-oxoadipate <-> H2O + 4-Carboxy-2-hydroxy-cis,cis-muconate
36. H2O + 4-Hydroxybenzoyl-pantetheine <-> 4-Hydroxybenzoate + Pantetheine
   4-hydroxybenzoyl-CoA thioesterase (EC 3.1.2.23): Pseudomonas reinekei P56653
37. O2 + 4-Hydroxy-3-methoxy-benzenemethanol <-> H2O2 + 4-Hydroxy-3-methoxy-benzaldehyde
   vanillyl-alcohol oxidase (EC 1.1.3.38): Penicillium simplicissimum VAOA (P56216)
38. H+ + NADPH + O2 + Resorcinol <-> H2O + NADP+ + Benzene-1,2,4-triol
39. Parapyruvate <-> H2O + 4-Methylene-2-oxoglutarate
40. Parapyruvate <-> 2 Pyruvate
41. OH- + 4-Sulfolactone <-> 2-Maleylacetate + HSO3-
42. (S)-4-Hydroxymandelate <-> (R)-4-Hydroxymandelate
43. (S)-4-Hydroxymandelate + Acceptor <-> Reduced acceptor + 4-Hydroxyphenylglyoxylate
44. Glutaryl-CoA + Electron-transferring flavoprotein <-> CO2 + Crotonoyl-CoA + Reduced electron-transferring flavoprotein
   glutaryl-CoA dehydrogenase (EC 1.3.8.6): Homo sapiens GCDH (Q92947); Sus scrofa
45. Pyruvate + Acetaldehyde <-> 4-Hydroxy-2-oxopentanoate
   4-hydroxy-2-oxovalerate aldolase (EC 4.1.3.39): Burkholderia xenovorans bphI (P51015), TTHB247 (Q53WH9); Burkholderia xenovorans LB400 bphI (P51015), bphJ (Q79AF6); Thermus thermophilus TTHB247 (Q53WH9), TTHB246 (Q53WI0), bphJ (Q79AF6)
   4-hydroxy-2-oxoheptanedioate aldolase (EC 4.1.2.52): Escherichia coli hpcH (Q47098)
   Aldehyde-lyases (EC 4.1.2): Escherichia coli hpcH (Q47098)
   4-hydroxy-4-methyl-2-oxoglutarate aldolase (EC 4.1.3.17): Pseudomonas putida Pput_1361 (A5W059)
   inhibitors (-): 2-Oxobutyrate; 2-Oxopentanoate; 4-Methyl-2-oxopentanoate; Glyoxylate; Oxalate; Pyruvate
   cofactors: Ca2+; Co2+; Coenzyme A; Mg2+; Mn2+; NAD+; NADH; NADP+; Ni2+
46. NAD+ + Coenzyme A + Acetaldehyde <-> NADH + H+ + Acetyl-CoA
   acetaldehyde dehydrogenase (acetylating) (EC 1.2.1.10): Burkholderia xenovorans bphI (P51015), TTHB246 (Q53WI0), bphJ (Q79AF6); Burkholderia xenovorans LB400 bphI (P51015), bphJ (Q79AF6); Clostridium beijerinckii; Thermus thermophilus bphI (P51015), TTHB247 (Q53WH9), TTHB246 (Q53WI0)
   butanal dehydrogenase (EC 1.2.1.57): Clostridium acetobutylicum
47. 2-Carboxy-2,5-dihydro-5-oxofuran-2-acetate <-> CO2 + 2-Oxo-2,3-dihydrofuran-5-acetate
48. 2-Carboxy-2,5-dihydro-5-oxofuran-2-acetate <-> 3-Carboxy-cis,cis-muconate
   3-carboxy-cis,cis-muconate cycloisomerase (EC 5.5.1.2): Pseudomonas putida pcaB (P32427)
   inhibitors (-): Cl-
49. 4-Methylbenzoylformic acid <-> CO2 + p-Tolualdehyde
   indolepyruvate decarboxylase (EC 4.1.1.74): Enterobacter cloacae ipdC (P23234)
50. NADH + H+ + O2 + Phthalate <-> NAD+ + cis-4,5-Dihydroxycyclohexa-1(6),2-diene-1,2-dicarboxylate
51. NADP+ + (S)-3-Hydroxybutanoyl-CoA <-> H+ + NADPH + Acetoacetyl-CoA
   3-hydroxyacyl-CoA dehydrogenase (EC 1.1.1.35): Rattus norvegicus
52. (S)-3-Hydroxybutanoyl-CoA <-> H2O + Crotonoyl-CoA
   3-hydroxypropionyl-CoA dehydratase (EC 4.2.1.116): Metallosphaera sedula atpA (A4Y189)
   enoyl-CoA hydratase (EC 4.2.1.17): Arabidopsis thaliana; Bos taurus ECHS1 (Q58DM8); Homo sapiens ECHS1 (P30084), EHHADH (Q08426)
   inhibitors (-): Acetoacetyl-CoA
53. ATP + Coenzyme A + 2,4-Dichlorobenzoate <-> Diphosphate + AMP + 2,4-Dichlorobenzoyl-CoA
54. 4-Hydroxyphthalate <-> CO2 + 3-Hydroxybenzoate
55. H2O + 4-Hydroxybenzoyl-(3'-dephospho)-CoA <-> 4-Hydroxybenzoate + 3'-Dephospho-CoA
   4-hydroxybenzoyl-CoA thioesterase (EC 3.1.2.23): Pseudomonas reinekei P56653
56. 4-Chloro-2-Oxobenzeneacetic acid <-> CO2 + 4-Chlorobenzaldehyde
   indolepyruvate decarboxylase (EC 4.1.1.74): Enterobacter cloacae ipdC (P23234)
57. NAD+ + cis-1,2-Dihydrobenzene-1,2-diol <-> NADH + H+ + Catechol
58. 4-Methoxybenzoylformic acid <-> CO2 + 4-Methoxybenzaldehyde
   indolepyruvate decarboxylase (EC 4.1.1.74): Enterobacter cloacae ipdC (P23234)
59. 4-Fluorobenzoylformate <-> CO2 + 4-Fluorobenzaldehyde
   indolepyruvate decarboxylase (EC 4.1.1.74): Enterobacter cloacae ipdC (P23234)
60. 4-Ethylbenzoylformic acid <-> CO2 + 4-Ethylbenzaldehyde
   indolepyruvate decarboxylase (EC 4.1.1.74): Enterobacter cloacae ipdC (P23234)
61. O2 + Catechol <-> 2-Hydroxymuconate semialdehyde
   catechol 2,3-dioxygenase (EC 1.13.11.2): Pseudomonas stutzeri cdo (Q8KLV4); Rhodococcus sp.
   biphenyl-2,3-diol 1,2-dioxygenase (EC 1.13.11.39): Burkholderia xenovorans LB400 bphC (P47228)
62. O2 + Catechol <-> cis,cis-Muconate
   catechol 1,2-dioxygenase (EC 1.13.11.1): Candida albicans HQD2 (P86029)
63. H+ + NADPH + O2 + 4-Hydroxybenzoate <-> H2O + NADP+ + CO2 + Hydroquinone
64. ATP + Coenzyme A + 4-Hydroxybenzoate <-> Diphosphate + AMP + 4-Hydroxybenzoyl-CoA
   4-hydroxybenzoate---CoA ligase (EC 6.2.1.27): Thauera aromatica
65. H+ + NADPH + O2 + 4-Hydroxybenzoate <-> H2O + NADP+ + 3,4-Dihydroxybenzoate
66. H2O + 4-Hydroxybenzoate + Acceptor <-> O2 + 4-Hydroxybenzaldehyde + Reduced acceptor
67. NADH + H+ + O2 + 4-Hydroxybenzoate <-> NAD+ + H2O + 3,4-Dihydroxybenzoate
68. Glutaryl-CoA + Acceptor <-> CO2 + Crotonoyl-CoA + Reduced acceptor
   glutaryl-CoA dehydrogenase (EC 1.3.8.6): Homo sapiens GCDH (Q92947)
69. Glutaryl-CoA + Acceptor <-> Reduced acceptor + Glutaconyl-1-CoA
70. Acceptor + Cyclohexane-1-carboxyl-CoA <-> Reduced acceptor + Cyclohex-1-ene-1-carboxyl-CoA
71. 2 ATP + 2 H2O + Benzoyl-CoA + Reduced acceptor <-> 2 ADP + 2 Phosphate + Acceptor + S-1,5-Cyclohexadiene-1-carboxylate coenzymeA
   benzoyl-CoA reductase (EC 1.3.7.8): Thauera aromatica
72. NADH + H+ + O2 + 3-Hydroxybenzoate <-> NAD+ + H2O + 2,5-Dihydroxybenzoate
   3-hydroxybenzoate 6-monooxygenase (EC 1.14.13.24): Klebsiella pneumoniae; Polaromonas naphthalenivorans nagX (Q3S4B7); Pseudomonas alcaligenes xlnD (Q9F131)
73. H+ + NADPH + O2 + 3-Hydroxybenzoate <-> H2O + NADP+ + 3,4-Dihydroxybenzoate
74. O2 + 3-Hydroxybenzoate + Reduced acceptor <-> H2O + 2,3-Dihydroxybenzoate + Acceptor
75. cis,cis-Muconate <-> (S)-5-Oxo-2,5-dihydrofuran-2-acetate
76. H2O + 2-Oxo-2,3-dihydrofuran-5-acetate <-> 3-Oxoadipate
77. H2O + NADP+ + 4-Carboxy-2-hydroxymuconate semialdehyde <-> H+ + NADPH + 4-Carboxy-2-hydroxy-cis,cis-muconate
78. H2O + 4-Carboxy-2-hydroxymuconate semialdehyde <-> Formate + 4-Carboxy-2-oxo-4-pentanoate
79. H2O + 2-Pyrone-4,6-dicarboxylate <-> 4-Carboxy-2-hydroxyhexa-2,4-dienedioate
80. 3,4-Dihydroxybenzoate <-> CO2 + Catechol
81. 3,4-Dihydroxybenzoate <-> Gallate
82. O2 + 3,4-Dihydroxybenzoate <-> 4-Carboxy-2-hydroxymuconate semialdehyde
83. NADH + H+ + O2 + 3,4-Dihydroxybenzoate <-> NAD+ + H2O + CO2 + Benzene-1,2,4-triol
84. O2 + 3,4-Dihydroxybenzoate <-> 3-Carboxy-cis,cis-muconate
85. NH3 + 3,4-Dihydroxybenzoate <-> 2 H+ + O2 + 4-Aminobenzoate
86. H+ + NADPH + O2 + 3,4-Dihydroxybenzoate <-> H2O + NADP+ + CO2 + Benzene-1,2,4-triol
87. O2 + 2,3-Dihydroxybenzoate <-> 3-Carboxy-2-hydroxymuconate semialdehyde
88. 2,3-Dihydroxybenzoate <-> CO2 + Catechol
89. NAD+ + (3S,4R)-3,4-Dihydroxycyclohexa-1,5-diene-1,4-dicarboxylate <-> NADH + H+ + CO2 + 3,4-Dihydroxybenzoate
90. NAD+ + 4-Sulfobenzyl alcohol <-> NADH + H+ + 4-Sulfobenzaldehyde
91. H2O + 4-Chlorobenzoyl-CoA <-> Cl- + 4-Hydroxybenzoyl-CoA
   4-chlorobenzoyl-CoA dehalogenase (EC 3.8.1.7): Pseudomonas reinekei A5JTM5; Pseudomonas sp. A5JTM5
92. O2 + 4-Sulfocatechol <-> 3-Sulfomuconate
93. 4-Carboxy-2-oxo-3-hexenedioate <-> 4-Carboxy-2-hydroxyhexa-2,4-dienedioate
94. O2 + Benzene-1,2,4-triol <-> 3-Hydroxy-cis,cis-muconate
95. 2-Maleylacetate <-> 3-Hydroxy-cis,cis-muconate
96. 4-Hydroxyphenylglyoxylate <-> CO2 + 4-Hydroxybenzaldehyde
97. H2O + Crotonoyl-CoA <-> 3-Hydroxybutanoyl-CoA
   3-hydroxyoctanoyl-[acyl-carrier-protein] dehydratase (EC 4.2.1.59): Homo sapiens FASN (P49327)
   enoyl-CoA hydratase (EC 4.2.1.17): Bos taurus ECHS1 (Q58DM8); Homo sapiens ECHS1 (P30084), CDYL (Q9Y232); Mycobacterium tuberculosis htdZ (P9WNP3)
   crotonobetainyl-CoA hydratase (EC 4.2.1.149): Escherichia coli caiD (P31551)
   short-chain-enoyl-CoA hydratase (EC 4.2.1.150): Clostridium acetobutylicum crt (P52046)
98. 2 Acetyl-CoA <-> Coenzyme A + Acetoacetyl-CoA
   acetyl-CoA C-acetyltransferase (EC 2.3.1.9): Arabidopsis thaliana PED1 (Q56WD9); Candida tropicalis PACTA (Q12598); Clostridium acetobutylicum thlA (P45359); Enterococcus faecalis EF_1364 (Q835L3), mvaE (Q9FD70); Helianthus annuus; Homo sapiens ACAT1 (P24752); Rattus norvegicus Acat1 (P17764), Acat2 (Q5XI22); Rhizobium sp. (Cicer); Sus scrofa LCTHIO (Q9TUF6); Thermus thermophilus; Zoogloea ramigera
   acetyl-CoA C-acyltransferase (EC 2.3.1.16): Candida tropicalis P33290; Escherichia coli fadA (P21151), fadB (P21177); Helianthus annuus; Mycobacterium tuberculosis fadA5 (I6XHI4), fadA6 (I6XHJ3); Rattus norvegicus Acaa1b (P07871), Scp2 (P11915), Acaa2 (P13437), Acaa1a (P21775)
   [acyl-carrier-protein] S-acetyltransferase (EC 2.3.1.38): Streptomyces collinus
   activators (+): K+; KCl; NaCl
   cofactors: Mg2+
99. NAD+ + cis-4,5-Dihydroxycyclohexa-1(6),2-diene-1,2-dicarboxylate <-> NADH + H+ + 4,5-Dihydroxyphthalate
100. NAD+ + H2O + 2-Hydroxymuconate semialdehyde <-> NADH + H+ + 2-Hydroxymuconate
101. CO2 + 2-Hydroxymuconate semialdehyde <-> 3-Carboxy-2-hydroxymuconate semialdehyde
102. H2O + 4-Hydroxybenzoyl-CoA <-> Coenzyme A + 4-Hydroxybenzoate
   4-hydroxybenzoyl-CoA thioesterase (EC 3.1.2.23): Arthrobacter sp. fcbC (Q04416); Bacillus halodurans BH1999 (Q9KBC9); Pseudomonas reinekei P56653; Pseudomonas sp. P56653
   palmitoyl-CoA hydrolase (EC 3.1.2.2): Homo sapiens THEM4 (Q5T1C6)
   Thiolester hydrolases (EC 3.1.2): Escherichia coli entH (P0A8Y8)
   inhibitors (-): 4-Hydroxybenzyl-CoA; 4-Hydroxyphenacyl-CoA
103. NAD+ + H2O + 4-Hydroxybenzaldehyde <-> NADH + H+ + 4-Hydroxybenzoate
   4-hydroxybenzaldehyde dehydrogenase (NADP+) (EC 1.2.1.96): Pseudomonas putida pchA (Q59702)
104. H2O + NADP+ + 4-Hydroxybenzaldehyde <-> H+ + NADPH + 4-Hydroxybenzoate
   4-hydroxybenzaldehyde dehydrogenase (NADP+) (EC 1.2.1.96): Pseudomonas putida pchA (Q59702)
105. Glutaconyl-1-CoA <-> CO2 + Crotonoyl-CoA
   glutaconyl-CoA decarboxylase (EC 7.2.4.5): Acidaminococcus fermentans gcdA (Q06700), gcdB (Q9ZAA6), gcdC (Q9ZAA7), gcdD (Q9ZAA8)
   activators (+): Li+; Na+
   cofactors: Biotin; Biotin methyl ester; N6-D-Biotinyl-L-lysine
106. H2O + Cyclohex-1-ene-1-carboxyl-CoA <-> 2-Hydroxycyclohexane-1-carboxyl-CoA
107. H2O + S-1,5-Cyclohexadiene-1-carboxylate coenzymeA <-> 6-Hydroxycyclohex-1-enecarbonyl-CoA
108. S-1,5-Cyclohexadiene-1-carboxylate coenzymeA <-> Cyclohex-2,5-diene-1-carboxyl-CoA
109. S-1,5-Cyclohexadiene-1-carboxylate coenzymeA <-> Cyclohex-1,4-diene-1-carboxyl-CoA
110. (S)-5-Oxo-2,5-dihydrofuran-2-acetate <-> 2-Oxo-2,3-dihydrofuran-5-acetate
111. NAD+ + 3-Oxoadipate <-> NADH + H+ + 2-Maleylacetate
112. NADP+ + 3-Oxoadipate <-> H+ + NADPH + 2-Maleylacetate
113. Formate + 2-Hydroxy-2,4-pentadienoate <-> H2O + 2-Hydroxymuconate semialdehyde
114. O2 + Gallate <-> H2O + 2-Pyrone-4,6-dicarboxylate
115. O2 + Gallate <-> 4-Carboxy-2-hydroxyhexa-2,4-dienedioate
116. Methanol + Gallate <-> H2O + 3-O-Methylgallate
117. H+ + NADPH + O2 + 4-Aminobenzoate <-> H2O + NADP+ + CO2 + 4-Hydroxyaniline
118. NADH + H+ + O2 + 4-Aminobenzoate <-> NAD+ + H2O + CO2 + 4-Hydroxyaniline
119. NAD+ + H2O + 4-Sulfobenzaldehyde <-> NADH + H+ + 4-Sulfobenzoate
120. 3-Sulfomuconate <-> 4-Sulfolactone
121. NADP+ + 3-Hydroxybutanoyl-CoA <-> H+ + NADPH + Acetoacetyl-CoA
   3-oxoacyl-[acyl-carrier-protein] reductase (EC 1.1.1.100): Homo sapiens FASN (P49327)
122. 4,5-Dihydroxyphthalate <-> CO2 + 3,4-Dihydroxybenzoate
123. 2-Hydroxymuconate <-> (Z)-5-Oxohex-2-enedioate
   2-hydroxymuconate tautomerase (EC 5.3.2.6): Bacillus subtilis ywhB (P70994); Leptothrix cholodnii Lcho_3339 (B1Y2E4); Pseudomonas putida xylH (Q01468)
124. NAD+ + 2-Hydroxycyclohexane-1-carboxyl-CoA <-> NADH + H+ + 2-Ketocyclohexane-1-carboxyl-CoA
125. NAD+ + 6-Hydroxycyclohex-1-enecarbonyl-CoA <-> NADH + H+ + 6-Ketoxycyclohex-1-ene-1-carboxyl-CoA
126. O2 + 3-O-Methylgallate <-> Methanol + 2-Pyrone-4,6-dicarboxylate
127. NADH + H+ + O2 + 4-Sulfobenzoate <-> NAD+ + 3,4-Dihydroxybenzoate + Sulfite
128. H2O + (Z)-5-Oxohex-2-enedioate <-> CO2 + 4-Hydroxy-2-oxopentanoate
129. (Z)-5-Oxohex-2-enedioate <-> CO2 + 2-Hydroxy-2,4-pentadienoate
130. H2O + 2-Ketocyclohexane-1-carboxyl-CoA <-> 6-Carboxyhexanoyl-CoA
131. 2 H2O + 6-Ketoxycyclohex-1-ene-1-carboxyl-CoA <-> 3-Hydroxypimeloyl-CoA
132. H2O + 2-Hydroxy-2,4-pentadienoate <-> 4-Hydroxy-2-oxopentanoate
   2-oxopent-4-enoate hydratase (EC 4.2.1.80): Burkholderia xenovorans LB400 mhpD (Q13VU0); Escherichia coli mhpD (P77608)
   inhibitors (-): Oxalate; Pyruvate
   cofactors: Mg2+; Mn2+
133. NAD+ + 6-Carboxyhexanoyl-CoA <-> NADH + H+ + 6-Carboxyhex-2-enoyl-CoA
134. NAD+ + 3-Hydroxypimeloyl-CoA <-> NADH + H+ + 3-Oxopimeloyl-CoA
135. H2O + 6-Carboxyhex-2-enoyl-CoA <-> 3-Hydroxypimeloyl-CoA
136. Coenzyme A + 3-Oxopimeloyl-CoA <-> Acetyl-CoA + Glutaryl-CoA